MNXR181180: alcohol dehydrogenase [NAD(P)+]

Reaction: (1S,5R)-carveol (MNXM1371224) + NADP(+) (MNXM5) = (R)-(+)-citronellal (MNXM5387) + NADPH (MNXM738702)
Not balanced or not checked.
Compounds:
- (1S,5R)-carveol (MNXM1371224; chebi:15389), C10H16O, charge 0, SMILES C=C(C)[C@@H]1CC=C(C)[C@@H](O)C1
- NADP(+) (MNXM5; chebi:58349), C21H25N7O17P3, charge -3, SMILES NC(=O)C1=CC=C[N+]([C@@H]2O[C@H](COP(=O)([O-])OP(=O)([O-])OC[C@H]3O[C@@H](N4C=NC5=C4N=CN=C5N)[C@H](OP(=O)([O-])[O-])[C@@H]3O)[C@@H](O)[C@H]2O)=C1
- (R)-(+)-citronellal (MNXM5387; chebi:299), C10H18O, charge 0, SMILES CC(C)=CCC[C@@H](C)CC=O
- NADPH (MNXM738702; chebi:57783), C21H26N7O17P3, charge -4, SMILES NC(=O)C1=CN([C@@H]2O[C@H](COP(=O)([O-])OP(=O)([O-])OC[C@H]3O[C@@H](N4C=NC5=C4N=CN=C5N)[C@H](OP(=O)([O-])[O-])[C@@H]3O)[C@@H](O)[C@H]2O)C=CC1
EC numbers: 1.1.1.71 (alcohol dehydrogenase [NAD(P)(+)])

The same reaction in each source database:
- ModelSEED rxn35844 (alcohol dehydrogenase [NAD(P)+]; ALCOHOL-DEHYDROGENASE-NADP+-RXN.c.metaexp.CPD-10051_CPD-12885_NADP_NADPH; alcohol dehydrogenase [NAD(P)]; alcohol:NAD(P)+ oxidoreductase; aldehyde reductase (NADPH/NADH); retinal reductase): NADP + 3 H+ + (-)-trans-Carveol = NADPH + (R)-(+)-Citronellal
